Action of MR309 to decrease the expression of inflammatory cytokines and the hyperexcitability of spinal neurons after contusion of the spinal cord
Repeated Sigma-1 Receptor Antagonist MR309 Administration Modulates Central Neuropathic Pain Development After Spinal Cord Injury in Mice. Sílvia Castany, et al. Front Pharmacol. 2019;10:222. PMC6439356, F5

Proposed mechanism of action of MR309 to decrease the expression of inflammatory cytokines and the hyperexcitability of spinal neurons after contusion of the spinal cord. (A) Contusion of the spinal cord of the mouse causes a spinal cord injury which results in glutamate (Glut) release by necrotic death of neurons and glial cells, medullary parenchyma destructuring, progressive reactivation of microglia and astrocytes, and the formation of the glial scar that surrounds the area of injury. In this injured area, there is also an infiltration of blood-forming elements, such as neutrophils, lymphocytes, and monocytes, is evidenced. In the neurons and glial cells surviving in the spinal cord injury (red box), the excess of glutamate in the medullary parenchyma causes a set of molecular changes. (B) The glutamate can interact with the NMDA receptors present in neurons and glial cells, causing an increase in the influx of sodium and calcium ions. In both cell types, the increase in intracellular calcium ions causes the activation of calmodulin (CaM), so that the calcium-calmodulin complex in turn activates adenylate-cyclase (AC) with an increase in the synthesis of cAMP, the second messenger that causes the activation (phosphorylation) of ERK1/2. Also, calcium ions activate protein kinases (PKA and PKC), which in turn also facilitate the phosphorylation of ERK1/2. Phosphorylated ERK1/2 translocates to the nucleus and transcription of target genes begins. In the case of spinal nociceptive neurons, genes encoding neurotransmitter receptors (e.g., AMPA, NMDA, and NK1) as well as voltage-gated ion channels are transcribed. While in the case of glial cells (astrocytes and microglia), genes encoding pro-inflammatory cytokines are transcribed (e.g., TNF-α, IL-1β, and IL-6). On the other hand, the influx of sodium ions causes an increase in the neuronal excitability of the spinal nociceptive neurons, with an increase in action potentials by the spinothalamic tract toward the brain. Gene transcription of ion channels and receptors for neurotransmitters also facilitates neuronal hyperexcitability. Finally, activated protein kinases also cause phosphorylation of NMDA-receptors that will further contribute to central sensitization. (C) σ₁ receptor classified as a ligand-regulated molecular chaperone is activated under stress or pathological conditions and interacts with several neurotransmitter receptors and ion channels to modulate their function and its activity can be regulated by endogenous and/or synthetic compounds in an agonist-antagonist manner (). Upon σ₁R activation under stress or pathological conditions (SCI in this case), σ1R in the ER binds to IP3R to enhance Ca2+ influx into mitochondria and efflux into the cytosol. There is also redistribution of σ1R from mitochondria-associated endoplasmic reticulum membrane to peripheral endoplasmic membranes to bind ion channels, receptors (NMDA) or protein kinases which, in turn will produce a further increase in intracellular Ca2+. Therefore, σ1R antagonism by MR309 would result in a reduced Ca2+ cytosolic mobilization from ER stores (via PLC and IP3R) and in a reduced extracellular entry through NMDAR, favoring the access of negative regulators of the receptor such as Ca2+-CaM, finally resulting in an inhibition of Ca2+ dependent intracellular effectors such as PKC/PKA and CaMKII. This downstream modulation would modulate the ERK pathway by preventing the phosphorylation of ERK1/2, and consequently, the levels of gene expression of NMDAR and proinflammatory cytokines, together with a decrease in the overactivity of NMDAR (mediated by phosphorylations at S1303 and Y1472). All of these changes would decrease neuronal and glial hyperexcitability and thus produce an attenuation in central neuropathic pain development.
